MNXR117559: reaction in the MetaNetX namespace

Reaction: Diphyllin + an oxidized flavin + H2O = a reduced flavin + O2 + Justicidin B
Not balanced or not checked.
EC numbers: 1.14.14

The same reaction in each source database:
- MetaCyc RXN-12441: justicidin B + a reduced [NADPH-hemoprotein reductase] + dioxygen => diphyllin + an oxidized [NADPH-hemoprotein reductase] + H2O
